Tetrahydrofolate interconversion in Chloroflexus aurantiacus (strain ATCC 29366 / DSM 635 / J-10-fl)

Class: One-carbon metabolism

Member: Formate--tetrahydrofolate ligase, gene fhs (Caur_2634), UniProt A9WIW3, EC 6.3.4.3
  (6S)-5,6,7,8-tetrahydrofolate + formate + ATP = (6R)-10-formyltetrahydrofolate + ADP + phosphate [RHEA:20221]
  Evidence for the pathway: by sequence model
Member: Bifunctional protein FolD, gene folD (Caur_3281), UniProt A9WJ10, EC 1.5.1.5, 3.5.4.9
  (6R)-5,10-methylene-5,6,7,8-tetrahydrofolate + NADP(+) = (6R)-5,10-methenyltetrahydrofolate + NADPH [RHEA:22812]
  (6R)-5,10-methenyltetrahydrofolate + H2O = (6R)-10-formyltetrahydrofolate + H(+) [RHEA:23700]
  Evidence for the pathway: by sequence model
Member: Serine hydroxymethyltransferase, gene glyA (Caur_2543), UniProt A9WI58, EC 2.1.2.1
  (6R)-5,10-methylene-5,6,7,8-tetrahydrofolate + glycine + H2O = (6S)-5,6,7,8-tetrahydrofolate + L-serine [RHEA:15481]
  Cofactors: pyridoxal 5'-phosphate
  Location: Cytoplasm
  Evidence for the pathway: by sequence model
